NEIL3-mediated resolution of ICLs

Organism: Homo sapiens
Source: Reactome R-HSA-9636003

Parent pathway: Base-Excision Repair, AP Site Formation

DNA glycosylase activity of NEIL3 is involved in resolution (unhooking) of psolaren-induced interstrand crosslinks (ICLs), as well as abasic site-induced ICLs (AP-ICLs) in a Fanconia anemia (FA) pathway-independent fashion (Semlow et al. 2016, Martin et al. 2017).
PMID: 29234069, 27693351

Steps (the source gives no order):

Step 1. NEIL3 resolves psoralen-induced ICLs
NEIL3 can resolve interstrand crosslinks (ICLs) in replicating DNA, induced by intercalating DNA damaging agent psoralen, which cross links thymine bases from two replicated double strand DNAs (dsDNAs). NEIL3-mediated cleavage of psoralen-induced ICLs results in one dsDNA molecule with an abasic site (AP site) and one dsDNA molecule with a thymine-psoralen adduct. NEIL3-mediated resolution of ICLs is independent of the Fanconia anemia (FA) pathway and was demonstrated for both Xenopus (Semlow et al. 2016) and human (Martin et al. 2017) NEIL3.
Inputs: dsDNA-thymine-psoralen-thymine-dsDNA
Outputs: AP-dsDNA + thymine-psoralen-thymine-dsDNA
Takes place in: nucleoplasm
Catalyst: NEIL3, DNA N-glycosylase activity (EC 3.2.2)
PMID: 29234069, 27693351

Step 2. NEIL3 resolves abasic site-induced ICLs
Based on studies in Xenopus, NEIL3 is able to resolve abasic site-induced interstrand crosslinks (AP-ICLs), that form when an aldehyde group of the AP site reacts with the amine of a nucleic acid base, usually adenine, on the opposite strand. NEIL3-mediated unhooking of AP-ICLs is independent of the Fanconi anemia (FA) pathway (Semlow et al. 2016).
Inputs: AP-ICL-dsDNA
Outputs: AP-dsDNA
Takes place in: nucleoplasm
Catalyst: NEIL3, DNA N-glycosylase activity (EC 3.2.2)
PMID: 27693351

Members (1): NEIL3